Pathway figure: Model for RDR6 function in antiviral defense against PVX
Paper: An RNA-Dependent RNA Polymerase Prevents Meristem Invasion by Potato Virus X and Is Required for the Activity But Not the Production of a Systemic Silencing Signal. Frank Schwach, et al. Plant Physiol. 2005 Aug;138(4):1842-1852. PMC1183376, F8

Caption: Model for RDR6 function in antiviral defense against PVX. In the inoculated cell (lower box) PVX replicates, forming dsRNA with genomic or subgenomic and antisense RNA in the process (1). DCL recognizes the dsRNA as a substrate and produces virus-derived siRNA (2), which guides RISC to the viral RNA (3). siRNA, probably bound to a transporter protein (4), are translocated through the phloem stream into upper parts of the plant alongside the coated viral RNA (5). Viral RNA and virus-derived siRNA are unloaded simultaneously into cells in the upper part of the plant and the virus-derived siRNA can anneal to the unpacked viral RNA immediately (6). Annealed siRNA could either be used as a primer by RDR6 to produce the dsRNA substrate for DCL (7) or they could guide RISC to cleave the viral RNA, leaving an aberrant (noncapped or nonpolyadenylated respectively) RNA that is recognized by RDR6 for unprimed synthesis of the dsRNA substrate for DCL (8). Both pathways lead to immediate production of siRNA to target viral RNA for RISC-mediated destruction. If no signal or no RDR6 is present in the receiving tissue, this immediate response is not possible and production of viral siRNA relies on viral replication, giving the virus a head start before the silencing machinery. Once the infection is fully established, the viral replicase produces abundant substrate for DCL and the RDR6 pathway does not contribute significantly to virus-derived siRNA production anymore.
